7-cyano-7-deazaguanine biosynthesis in Bordetella avium (strain 197N)

Class: Purine metabolism

Member: 7-cyano-7-deazaguanine synthase, gene queC (BAV0319), UniProt Q2KZT1, EC 6.3.4.20
  7-carboxy-7-carbaguanine + NH4(+) + 2 ATP => 7-cyano-7-carbaguanine + 2 AMP + 2 diphosphate + 2 H(+) [RHEA:27982]
  7-carboxy-7-carbaguanine + ATP + H(+) => 7-carboxyadenylyl-7-carbaguanine + diphosphate [RHEA:85175]
  7-carboxyadenylyl-7-carbaguanine + NH4(+) => 7-amido-7-carbaguanine + AMP + 2 H(+) [RHEA:85179]
  7-amido-7-carbaguanine + ATP => 7-iminomethyladenylyl-7-carbaguanine + diphosphate [RHEA:85183]
  7-iminomethyladenylyl-7-carbaguanine => 7-cyano-7-carbaguanine + AMP + H(+) [RHEA:85187]
  Cofactors: Zn(2+)
  Evidence for the pathway: by sequence model
